Transport systems of one family in the Transporter Classification Database (Putative transport proteins).

4 TMS YjiG protein of 153 aas
Example: YjiG of E. coli [Proteobacteria]
Protein: C8UN36 - Conserved predicted inner membrane protein - Escherichia coli O111:H- (strain 11128 / EHEC) - 4 TMS

Uncharacterized protein of 161 aas and 5 TMSs
Example: UP of Lactobacillus sp. ASF360 [Firmicutes]
Protein: B2A7R4 - Nucleoside recognition domain protein - Natranaerobius thermophilus (strain ATCC BAA-1301 / DSM 18059 / JW/NM-WN-LF) - 5 TMS

Uncharacterized protein of 5 TMSs
Example: UP of Enterobacter asburiae [Proteobacteria]
Protein: G2S0R1 - Nucleoside recognition domain protein - Enterobacter asburiae (strain LF7a) - 5 TMS

Uncharacterized protein of 164 aas and 5 TMSs.
Example: UP of Spirochaetea coccoides [Spirochaetes]
Protein: F4GJ76 - Uncharacterized protein - Spirochaeta coccoides (strain ATCC BAA-1237 / DSM 17374 / SPN1) - 5 TMS

Nucleoside-recognition domain containing protein of 143 aas and 5 TMSs
Example: Nucleoside-recognitio domain containing protein of ammonifex degensii [Port]
Protein: C9RAK9 - Nucleoside recognition domain protein - Ammonifex degensii (strain DSM 10501 / KC4) - 3 TMS

The putative Co2+ transport protein, CbtX, of 362 aas and 8 TMSs.
Example: CbtX of Desulfovibrio vulgaris (Q72EC7) [Bacteria]
Substrates: cobalt(2+)
Protein: Q72EC7 - Membrane protein, putative - desulfovibrio vulgaris (strain hildenborough / atcc 29579 / ncimb 8303) - 8 TMS - Cell membrane / Multi-pass membrane protein
PMIDs: 15077118

Hypothetical protein of 308 aas and 8 TMSs.
Example: Hypothetical 8 TMS protein of Methanocaldococcus jannaschii (Methanococcus jannaschii)
Protein: MJ0880 (Q58290) - Uncharacterized protein MJ0880 - Methanocaldococcus jannaschii (strain ATCC 43067 / DSM 2661 / JAL-1 / JCM 10045 / NBRC 100440) (Methanococcus jannaschii) - 7 TMS - Cell membrane / Multi-pass membrane protein

Uncharacterized protein of 522 aas and 10 TMSs.
Example: UP of Melioribacter roseus [Ignavibacteriae]
Protein: I6ZUE8 - Nucleoside recognition domain-containing protein - Melioribacter roseus (strain P3M) - 10 TMS

The entry described above is The Putative 4-10 TMS Permease (4-10P) Family (TC 9.B.156).